Reaction: N1-Acetylspermidine <-> pool (SABIO-RK)

Mammalia: enzyme. Source: Mathematical modeling of polyamine metabolism in mammals (PMID 16709566).
  - N1-Acetylspermidine => pool